Candidate Homo sapiens genes, from OCR of the figure and alias matching: SPP1, IGL, BMS1P20, IGLL5, GPSM2, SRI, SCN10A, SCN11A, SCN1A, SCN2A, SCN3A, SCN4A, SCN5A, SCN8A, SCN9A, SCN1B, SCN2B, SCN3B, SCN4B

Caption: Diagrammatic representation of the pathway taken by melanopsin ganglion cells to the brain. The pathway takes the retinohypothalamic tract (blue pathway) to the suprachiasmatic nucleus, and then to the pituitary to regulate melatonin release. This circuit drives the circadian rhythm of the human body. SCN, suprachiasmatic nucleus; LGN, lateral geniculate nucleus; IGL, intergeniculate leaflet; mRGCs, melanopsin-expressing retinal ganglion cells; OPN, olivary pretectal nucleus.
Paper: Melanopsin retinal ganglion cell loss and circadian dysfunction in Alzheimer's disease (Review). RUIQI FENG, et al. Mol Med Rep. 2016 Apr;13(4):3397-3400. PMC4805057, F1
Pathway figure: Diagrammatic representation of the pathway taken by melanopsin ganglion cells to the brain
